Reaction: L-Carnitine + Myristoyl-CoA <-> Coenzyme A + O-Myristoylcarnitine (SABIO-RK)

Rattus norvegicus: carnitine O-acetyltransferase (EC 2.3.1.7), Crat (Q704S8). Source: Redesign of carnitine acetyltransferase specificity by protein engineering (PMID 15155769).
  L-Carnitine + Myristoyl-CoA => Coenzyme A + O-Myristoylcarnitine; tissue testis; Km(L-Carnitine) 0.000309 ± 5e-05 M, concentration(L-Carnitine) 0 to 0.0015 M, Km(Myristoyl-CoA) 1.27e-05 M, Vmax 8.417e-06 ± 1.392e-06 mol s^-1 g^-1, Vmax/Km(L-Carnitine) 0.03167 l g^-1 s^-1, Vmax/Km(Myristoyl-CoA) 0.6667 l g^-1 s^-1, Vmax 9.367e-06 ± 1.41e-06 mol s^-1 g^-1, concentration(Myristoyl-CoA) 0 to 0.0001 M